ankrd55 (ZFIN:ZDB-GENE-080104-7)
Organism: Danio rerio
Type: Gene Ontology causal activity model

Annotated activities:
- ankrd55 acts causally upstream of or within type B pancreatic cell development [PMID 26963759]
- ankrd55 acts causally upstream of or within endocrine pancreas development [PMID 26963759]
- ankrd55 acts causally upstream of or within glucose homeostasis [PMID 26963759]